AMP biosynthesis via de novo pathway in Cereibacter sphaeroides (strain ATCC 17029 / ATH 2.4.9) (Rhodobacter sphaeroides)

Class: Purine metabolism

Sub-pathway: AMP from IMP
Step 1 of 2: Adenylosuccinate synthetase, gene purA (Rsph17029_2010), UniProt A3PL98, EC 6.3.4.4
  IMP + L-aspartate + GTP = N(6)-(1,2-dicarboxyethyl)-AMP + GDP + phosphate + 2 H(+) [RHEA:15753]
  Cofactors: Mg(2+)
  Location: Cytoplasm
  Evidence for the pathway: by sequence model
